A drug

[Properties]
  Formula: (C22H27FN3O6S)2. Ca
  Exact mass: 1000.2835
  Mol weight: 1001.14

[Efficacy]
  Antihyperlipidemic, HMG-CoA reductase inhibitor

[Diseases]
  Hypertriglyceridemia
  Primary dysbetalipoproteinemia; type III hyperlipoproteinemia
  Homozygous familial hypercholesterolemia

[Targets]
  HMGCR

[Pathways of the targets]
  Terpenoid backbone biosynthesis (hsa00900)

[Metabolism]
  Transporter: SLCO1B1, ABCG2

[Class]
  Hypolipidemic agent
  DG01946  Hypolipidemic agent
  DG01660  HMG-CoA reductase inhibitor
  Transporter substrate
  DG01913  ABCG2 substrate
  DG02856  SLCO1B1 substrate

The drug described above: Rosuvastatin calcium (JP18/USP)
KEGG drug D01915
Also called: ZD 4522; Crestor (TN)

[Products]
  ROSUVASTAIN CALCIUM (Chartwell RX), ROSUVASTATIN (A-S Medication Solutions), ROSUVASTATIN (A-S Medication Solutions), ROSUVASTATIN (A-S Medication Solutions), ROSUVASTATIN (A-S Medication Solutions), ROSUVASTATIN (A-S Medication Solutions), ROSUVASTATIN (A-S Medication Solutions), ROSUVASTATIN (A-S Medication Solutions), ROSUVASTATIN (ATLANTIC BIOLOGICALS CORP), ROSUVASTATIN (Accord Healthcare), ROSUVASTATIN (Amneal Pharmaceuticals NY LLC), ROSUVASTATIN (Aphena Pharma Solutions - Tennessee), ROSUVASTATIN (Aphena Pharma Solutions - Tennessee), ROSUVASTATIN (Aphena Pharma Solutions - Tennessee), ROSUVASTATIN (Aphena Pharma Solutions - Tennessee), ROSUVASTATIN (AvPAK), ROSUVASTATIN (Bryant Ranch Prepack), ROSUVASTATIN (Bryant Ranch Prepack), ROSUVASTATIN (Bryant Ranch Prepack), ROSUVASTATIN (Bryant Ranch Prepack), ROSUVASTATIN (Bryant Ranch Prepack), ROSUVASTATIN (Bryant Ranch Prepack), ROSUVASTATIN (Bryant Ranch Prepack), ROSUVASTATIN (Camber Pharmaceuticals), ROSUVASTATIN (Cardinal Health 107), ROSUVASTATIN (DIRECT RX), ROSUVASTATIN (Golden State Medical Supply), ROSUVASTATIN (Macleods Pharmaceuticals Limited), ROSUVASTATIN (NuCare Pharmaceuticals), ROSUVASTATIN (Preferred Pharmaceuticals), ROSUVASTATIN (Preferred Pharmaceuticals), ROSUVASTATIN (Preferred Pharmaceuticals), ROSUVASTATIN (Preferred Pharmaceuticals), ROSUVASTATIN (Proficient Rx LP), ROSUVASTATIN (Quality Care Products), ROSUVASTATIN (Quality Care Products), ROSUVASTATIN (REMEDYREPACK), ROSUVASTATIN (REMEDYREPACK), ROSUVASTATIN (REMEDYREPACK), ROSUVASTATIN (REMEDYREPACK), ROSUVASTATIN (ScieGen Pharmaceuticals), ROSUVASTATIN CALCIUM (A-S Medication Solutions), ROSUVASTATIN CALCIUM (A-S Medication Solutions), ROSUVASTATIN CALCIUM (A-S Medication Solutions), ROSUVASTATIN CALCIUM (A-S Medication Solutions), ROSUVASTATIN CALCIUM (A-S Medication Solutions), ROSUVASTATIN CALCIUM (A-S Medication Solutions), ROSUVASTATIN CALCIUM (A-S Medication Solutions), ROSUVASTATIN CALCIUM (A-S Medication Solutions), ROSUVASTATIN CALCIUM (A-S Medication Solutions), ROSUVASTATIN CALCIUM (A-S Medication Solutions), ROSUVASTATIN CALCIUM (A-S Medication Solutions), ROSUVASTATIN CALCIUM (A-S Medication Solutions), ROSUVASTATIN CALCIUM (A-S Medication Solutions), ROSUVASTATIN CALCIUM (A-S Medication Solutions), ROSUVASTATIN CALCIUM (A-S Medication Solutions), ROSUVASTATIN CALCIUM (A-S Medication Solutions), ROSUVASTATIN CALCIUM (A-S Medication Solutions), ROSUVASTATIN CALCIUM (A-S Medication Solutions), ROSUVASTATIN CALCIUM (A-S Medication Solutions), ROSUVASTATIN CALCIUM (A-S Medication Solutions), ROSUVASTATIN CALCIUM (A-S Medication Solutions), ROSUVASTATIN CALCIUM (A-S Medication Solutions), ROSUVASTATIN CALCIUM (A-S Medication Solutions), ROSUVASTATIN CALCIUM (A-S Medication Solutions), ROSUVASTATIN CALCIUM (A-S Medication Solutions), ROSUVASTATIN CALCIUM (A-S Medication Solutions), ROSUVASTATIN CALCIUM (A-S Medication Solutions), ROSUVASTATIN CALCIUM (A-S Medication Solutions), ROSUVASTATIN CALCIUM (A-S Medication Solutions), ROSUVASTATIN CALCIUM (A-S Medication Solutions), ROSUVASTATIN CALCIUM (A-S Medication Solutions), ROSUVASTATIN CALCIUM (A-S Medication Solutions), ROSUVASTATIN CALCIUM (A-S Medication Solutions), ROSUVASTATIN CALCIUM (American Health Packaging), ROSUVASTATIN CALCIUM (Aphena Pharma Solutions - Tennessee), ROSUVASTATIN CALCIUM (Aphena Pharma Solutions - Tennessee), ROSUVASTATIN CALCIUM (Aphena Pharma Solutions - Tennessee), ROSUVASTATIN CALCIUM (Aphena Pharma Solutions - Tennessee), ROSUVASTATIN CALCIUM (Aphena Pharma Solutions - Tennessee), ROSUVASTATIN CALCIUM (Aphena Pharma Solutions - Tennessee), ROSUVASTATIN CALCIUM (Aphena Pharma Solutions - Tennessee), ROSUVASTATIN CALCIUM (Aphena Pharma Solutions - Tennessee), ROSUVASTATIN CALCIUM (Aphena Pharma Solutions - Tennessee), ROSUVASTATIN CALCIUM (Ascend Laboratories), ROSUVASTATIN CALCIUM (Aurobindo Pharma Limited), ROSUVASTATIN CALCIUM (Biocon Pharma), ROSUVASTATIN CALCIUM (Bryant Ranch Prepack), ROSUVASTATIN CALCIUM (Bryant Ranch Prepack), ROSUVASTATIN CALCIUM (Bryant Ranch Prepack), ROSUVASTATIN CALCIUM (Bryant Ranch Prepack), ROSUVASTATIN CALCIUM (Bryant Ranch Prepack), ROSUVASTATIN CALCIUM (Bryant Ranch Prepack), ROSUVASTATIN CALCIUM (Bryant Ranch Prepack), ROSUVASTATIN CALCIUM (Bryant Ranch Prepack), ROSUVASTATIN CALCIUM (Bryant Ranch Prepack), ROSUVASTATIN CALCIUM (Bryant Ranch Prepack), ROSUVASTATIN CALCIUM (Bryant Ranch Prepack), ROSUVASTATIN CALCIUM (Bryant Ranch Prepack), ROSUVASTATIN CALCIUM (Bryant Ranch Prepack), ROSUVASTATIN CALCIUM (Bryant Ranch Prepack), ROSUVASTATIN CALCIUM (Bryant Ranch Prepack), ROSUVASTATIN CALCIUM (Bryant Ranch Prepack), ROSUVASTATIN CALCIUM (Cadila Pharmaceuticals Limited), ROSUVASTATIN CALCIUM (Cranbury Pharmaceuticals), ROSUVASTATIN CALCIUM (Glenmark Pharmaceutials), ROSUVASTATIN CALCIUM (Golden State Medical Supply), ROSUVASTATIN CALCIUM (NCS HealthCare of KY), ROSUVASTATIN CALCIUM (NorthStar RxLLC), ROSUVASTATIN CALCIUM (Northwind Pharmaceuticals), ROSUVASTATIN CALCIUM (Northwind Pharmaceuticals), ROSUVASTATIN CALCIUM (Northwind Pharmaceuticals), ROSUVASTATIN CALCIUM (Northwind Pharmaceuticals), ROSUVASTATIN CALCIUM (Northwind Pharmaceuticals), ROSUVASTATIN CALCIUM (Northwind Pharmaceuticals), ROSUVASTATIN CALCIUM (Northwind Pharmaceuticals), ROSUVASTATIN CALCIUM (Northwind Pharmaceuticals), ROSUVASTATIN CALCIUM (Northwind Pharmaceuticals), ROSUVASTATIN CALCIUM (Novadoz Pharmaceuticals LLC), ROSUVASTATIN CALCIUM (NuCare Pharmaceuticals), ROSUVASTATIN CALCIUM (NuCare Pharmaceuticals), ROSUVASTATIN CALCIUM (NuCare Pharmaceuticals), ROSUVASTATIN CALCIUM (NuCare Pharmaceuticals), ROSUVASTATIN CALCIUM (NuCare Pharmaceuticals), ROSUVASTATIN CALCIUM (NuCare Pharmaceuticals), ROSUVASTATIN CALCIUM (PURACAP LABORATORIES LLC DBA BLU PHARMACEUTICALS), ROSUVASTATIN CALCIUM (Preferred Pharmaceuticals Inc.,), ROSUVASTATIN CALCIUM (Preferred Pharmaceuticals), ROSUVASTATIN CALCIUM (Preferred Pharmaceuticals), ROSUVASTATIN CALCIUM (Preferred Pharmaceuticals), ROSUVASTATIN CALCIUM (Preferred Pharmaceuticals), ROSUVASTATIN CALCIUM (Preferred Pharmaceuticals), ROSUVASTATIN CALCIUM (Proficient Rx LP), ROSUVASTATIN CALCIUM (Proficient Rx LP), ROSUVASTATIN CALCIUM (Proficient Rx LP), ROSUVASTATIN CALCIUM (Proficient Rx LP), ROSUVASTATIN CALCIUM (Proficient Rx LP), ROSUVASTATIN CALCIUM (Proficient Rx LP), ROSUVASTATIN CALCIUM (Proficient Rx LP), ROSUVASTATIN CALCIUM (Proficient Rx LP), ROSUVASTATIN CALCIUM (Proficient Rx LP), ROSUVASTATIN CALCIUM (Proficient Rx LP), ROSUVASTATIN CALCIUM (Proficient Rx LP), ROSUVASTATIN CALCIUM (Proficient Rx LP), ROSUVASTATIN CALCIUM (Proficient Rx LP), ROSUVASTATIN CALCIUM (Quality Care Products), ROSUVASTATIN CALCIUM (Quallent Pharmaceuticals Health LLC), ROSUVASTATIN CALCIUM (REMEDYREPACK), ROSUVASTATIN CALCIUM (REMEDYREPACK), ROSUVASTATIN CALCIUM (REMEDYREPACK), ROSUVASTATIN CALCIUM (REMEDYREPACK), ROSUVASTATIN CALCIUM (REMEDYREPACK), ROSUVASTATIN CALCIUM (REMEDYREPACK), ROSUVASTATIN CALCIUM (REMEDYREPACK), ROSUVASTATIN CALCIUM (REMEDYREPACK), ROSUVASTATIN CALCIUM (RedPharm Drug), ROSUVASTATIN CALCIUM (Redpharm Drug), ROSUVASTATIN CALCIUM (Rising Pharma Holdings), ROSUVASTATIN CALCIUM (Shandong New Time Pharmaceutical), ROSUVASTATIN CALCIUM (Sun Pharmaceutical Industries), ROSUVASTATIN CALCIUM (TORRENT PHARMACEUTICALS LIMITED), ROSUVASTATIN CALCIUM (Torrent Pharmaceuticals Limited), ROSUVASTATIN CALCIUM (Umedica Laboratories USA), ROSUVASTATIN CALCIUM (Westminster Pharmaceuticals), ROSUVASTATIN CALCIUM (Zhejiang Yongtai Pharmaceutical)

[Classification]
  Anatomical Therapeutic Chemical (ATC) classification > C CARDIOVASCULAR SYSTEM > C10 LIPID MODIFYING AGENTS > C10A LIPID MODIFYING AGENTS, PLAIN > C10AA HMG CoA reductase inhibitors > C10AA07 Rosuvastatin
  USP drug classification > Cardiovascular Agents > Dyslipidemics, HMG CoA Reductase Inhibitors > Rosuvastatin
  Therapeutic category of drugs in Japan > 2  Agents affecting individual organs > 21  Cardiovascular agents > 218  Hyperlipidemia agents > 2189  Others
  Drug groups > Hypolipidemic agent > DG01946  Hypolipidemic agent > DG01660  HMG-CoA reductase inhibitor > DG00357  Rosuvastatin
  Drug groups > Transporter substrate > DG01913  ABCG2 substrate > DG00357  Rosuvastatin
  Drug groups > Transporter substrate > DG02856  SLCO1B1 substrate > DG00357  Rosuvastatin
  Drug classes > Cardiovascular agent > DG01946  Hypolipidemic agent
  Target-based classification of drugs > Enzymes > Oxidoreductases (EC1) > Dehydrogenases > HMGCR
  Drugs listed in the Japanese Pharmacopoeia > Chemicals
  New drug approvals in the USA [br08319.html] > New molecular entities and new therapeutic biological products
  New drug approvals in Japan [br08318.html] > Drugs with new active ingredients
  New drug approvals in the USA, Europe and Japan [br08328.html] > Approval dates by FDA, EMA and PMDA
  Drug metabolizing enzymes and transporters [br08309.html] > Drug transporters
  Pharmacogenomic biomarkers [br08341.html] > Polymorphisms and mutations affecting drug response

[Comment]
  Therapeutic category: 2189
  ATC code: C10AA07
  Chemical structure group: DG00357
  Product (DG00357): D01915<JP/US>
  Product (mixture): D11520<JP>

[Cross-references]
  CAS: 147098-20-2
  PubChem: 7848977
  LigandBox: D01915
